MNXR174693: monosaccharide-transporting ATPase

Reaction: H(+) (MNXM1) [side 1] + ADP (MNXM40333) [side 1] + alpha-D-fructopyranose (MNXM40992) [side 1] + phosphate (MNXM9) [side 1] = ATP (MNXM3) [side 1] + alpha-D-fructopyranose (MNXM40992) [side 2] + H2O (WATER) [side 1]
Mass and charge balanced. Transport between compartments.
Compounds:
- H(+) (MNXM1; mnx:PROTON), H, charge 1, SMILES [H+]
- ADP (MNXM40333; chebi:456216), C10H12N5O10P2, charge -3, SMILES NC1=NC=NC2=C1N=CN2[C@@H]1O[C@H](COP(=O)([O-])OP(=O)([O-])[O-])[C@@H](O)[C@H]1O
- alpha-D-fructopyranose (MNXM40992; chebi:37719), C6H12O6, charge 0, SMILES OC[C@]1(O)OC[C@@H](O)[C@@H](O)[C@@H]1O
- phosphate (MNXM9; chebi:43474), HO4P, charge -2, SMILES [H]OP(=O)([O-])[O-]
- ATP (MNXM3; chebi:30616), C10H12N5O13P3, charge -4, SMILES NC1=NC=NC2=C1N=CN2[C@@H]1O[C@H](COP(=O)([O-])OP(=O)([O-])OP(=O)([O-])[O-])[C@@H](O)[C@H]1O
- H2O (WATER; mnx:WATER), H2O, charge 0, SMILES [H]O[H]
EC numbers: 3.6.3.17 (Transferred entry: 7.5.2.8)

The same reaction in each source database:
- ModelSEED rxn18371 (monosaccharide-transporting ATPase; 3.6.3.17-RXN.ce.metaexp.CPD-10725_CPD-10725; ATP phosphohydrolase (monosaccharide-importing)): H2O [inside] + ATP [inside] + Fructose(pyranose) [outside] = ADP [inside] + Phosphate [inside] + H+ [inside] + Fructose(pyranose) [inside]
